Pathway figure: CGAS-STING signaling pathway in immune responses to SARS-CoV-2 and DNA
Paper: Innate immunity, therapeutic targets and monoclonal antibodies in SARS-CoV-2 infection. Mubashir Nazir, et al. PeerJ. 2025;13(NA). PMC12184675, F3
Candidate Homo sapiens genes, from OCR of the figure and alias matching: CGAS, IRF3, IRF7, TNF

Caption: SARS-CoV-2 or endosome-encapsulated DNA, activates cyclic GMP-AMP synthase (cGAS), leading to the production of cyclic GMP-AMP (cGAMP). cGAMP binds to the stimulator of interferon genes (STING), triggering a signaling cascade. STING activation recruits and stimulates transcription factors, including IRF3, NF-κB, and IRF7, resulting in the production of type I interferons (IFNs) and pro-inflammatory cytokines such as IL-6 and TNF. This pathway is essential in mounting an innate immune response to viral infections and cytosolic DNA. The figure illustrates STING agonists, including diABZI diacylbenzimidazole), diABZI-4, CF501, mucoadhesive nanoparticles, SIAPA (stimulator of interferon genes-activating polymeric agents), and Mn Jelly (manganese jelly), which enhance antiviral immunity by activating the cGAS-STING pathway
